Pathway: dTMP biosynthesis via salvage pathway
Organism: Shewanella sp. (strain W3-18-1)

Class: Pyrimidine metabolism

Sub-pathway: dTMP from thymine
Step 1 of 2: Thymidine phosphorylase, gene deoA (Sputw3181_1190), UniProt A1RH88, EC 2.4.2.4
  thymidine + phosphate = 2-deoxy-alpha-D-ribose 1-phosphate + thymine [RHEA:16037]
  Function: The enzymes which catalyze the reversible phosphorolysis of pyrimidine nucleosides are involved in the degradation of these compounds and in their utilization as carbon and energy sources, or in the rescue of pyrimidine bases for nucleotide synthesis.
  Evidence for the pathway: by sequence model
